Leo1 (MGI:MGI:2685031)
Organism: Mus musculus
Type: Gene Ontology causal activity model

Annotated activities:
- Leo1 has protein binding; input Cdc73 [physical interaction: PMID 22252316]
- Leo1 has protein binding; input Paf1 [physical interaction: PMID 22252316]